pathway: Fatty Acids, Lipids, and Isoprenoids

ModelSEED model template for fungi. Each reaction is followed by the functional roles that bring it into a model.

NADPH + H+ + 4-methyl-trans-hex-2-enoyl-ACP => NADP + 4-methyl-hexanoyl-ACP (rxn05362; conditional)
  requires: Enoyl-[acyl-carrier-protein] reductase [NADPH] (EC 1.3.1.10)
NADPH + H+ + 6-methyl-trans-oct-2-enoyl-ACP => NADP + 6-methyl-octanoyl-ACP (rxn05366; conditional)
  requires: Enoyl-[acyl-carrier-protein] reductase [NADPH] (EC 1.3.1.10)
NADPH + H+ + 8-methyl-trans-dec-2-enoyl-ACP => NADP + 8-methyl-decanoyl-ACP (rxn05370; conditional)
  requires: Enoyl-[acyl-carrier-protein] reductase [NADPH] (EC 1.3.1.10)
NADPH + H+ + 10-methyl-trans-dodec-2-enoyl-ACP => NADP + 10-methyl-dodecanoyl-ACP (rxn05374; conditional)
  requires: Enoyl-[acyl-carrier-protein] reductase [NADPH] (EC 1.3.1.10)
NADPH + H+ + 12-methyl-trans-tetra-dec-2-enoyl-ACP => NADP + 12-methyl-tetra-decanoyl-ACP (rxn05378; conditional)
  requires: Enoyl-[acyl-carrier-protein] reductase [NADPH] (EC 1.3.1.10)
NADPH + H+ + 14-methyl-trans-hexa-dec-2-enoyl-ACP => NADP + 14-methyl-hexa-decanoyl-ACP (rxn05382; conditional)
  requires: Enoyl-[acyl-carrier-protein] reductase [NADPH] (EC 1.3.1.10)
NADPH + H+ + 5-methyl-trans-hex-2-enoyl-ACP => NADP + 5-methyl-hexanoyl-ACP (rxn05387; conditional)
  requires: Enoyl-[acyl-carrier-protein] reductase [NADPH] (EC 1.3.1.10)
NADPH + H+ + 7-methyl-trans-oct-2-enoyl-ACP => NADP + 7-methyl-octanoyl-ACP (rxn05391; conditional)
  requires: Enoyl-[acyl-carrier-protein] reductase [NADPH] (EC 1.3.1.10)
NADPH + H+ + 9-methyl-trans-dec-2-enoyl-ACP => NADP + 9-methyl-decanoyl-ACP (rxn05395; conditional)
  requires: Enoyl-[acyl-carrier-protein] reductase [NADPH] (EC 1.3.1.10)
NADPH + H+ + 11-methyl-trans-dodec-2-enoyl-ACP => NADP + 11-methyl-dodecanoyl-ACP (rxn05399; conditional)
  requires: Enoyl-[acyl-carrier-protein] reductase [NADPH] (EC 1.3.1.10)
NADPH + H+ + 13-methyl-trans-tetra-dec-2-enoyl-ACP => NADP + 13-methyl-tetra-decanoyl-ACP (rxn05403; conditional)
  requires: Enoyl-[acyl-carrier-protein] reductase [NADPH] (EC 1.3.1.10)
NADPH + H+ + 15-methyl-trans-hexa-dec-2-enoyl-ACP => NADP + 15-methyl-hexa-decanoyl-ACP (rxn05407; conditional)
  requires: Enoyl-[acyl-carrier-protein] reductase [NADPH] (EC 1.3.1.10)
NADPH + H+ + 4-methyl-trans-pent-2-enoyl-ACP => NADP + 4-methyl-pentanoyl-ACP (rxn05412; conditional)
  requires: Enoyl-[acyl-carrier-protein] reductase [NADPH] (EC 1.3.1.10)
NADPH + H+ + 6-methyl-trans-hept-2-enoyl-ACP => NADP + 6-methyl-heptanoyl-ACP (rxn05416; conditional)
  requires: Enoyl-[acyl-carrier-protein] reductase [NADPH] (EC 1.3.1.10)
NADPH + H+ + 8-methyl-trans-non-2-enoyl-ACP => NADP + 8-methyl-nonanoyl-ACP (rxn05420; conditional)
  requires: Enoyl-[acyl-carrier-protein] reductase [NADPH] (EC 1.3.1.10)
NADPH + H+ + 10-methyl-trans-undec-2-enoyl-ACP => NADP + 10-methyl-undecanoyl-ACP (rxn05424; conditional)
  requires: Enoyl-[acyl-carrier-protein] reductase [NADPH] (EC 1.3.1.10)
NADPH + H+ + 12-methyl-trans-tridec-2-enoyl-ACP => NADP + 12-methyl-tridecanoyl-ACP (rxn05428; conditional)
  requires: Enoyl-[acyl-carrier-protein] reductase [NADPH] (EC 1.3.1.10)
NADPH + H+ + 14-methyl-trans-pentadec-2-enoyl-ACP => NADP + 14-methyl-pentadecanoyl-ACP (rxn05432; conditional)
  requires: Enoyl-[acyl-carrier-protein] reductase [NADPH] (EC 1.3.1.10)
NADH + H+ + 4-methyl-trans-hex-2-enoyl-ACP => NAD + 4-methyl-hexanoyl-ACP (rxn05433; conditional)
  requires: Enoyl-[acyl-carrier-protein] reductase [NADH] (EC 1.3.1.9)
NADH + H+ + 6-methyl-trans-oct-2-enoyl-ACP => NAD + 6-methyl-octanoyl-ACP (rxn05434; conditional)
  requires: Enoyl-[acyl-carrier-protein] reductase [NADH] (EC 1.3.1.9)
NADH + H+ + 8-methyl-trans-dec-2-enoyl-ACP => NAD + 8-methyl-decanoyl-ACP (rxn05435; conditional)
  requires: Enoyl-[acyl-carrier-protein] reductase [NADH] (EC 1.3.1.9)
NADH + H+ + 10-methyl-trans-dodec-2-enoyl-ACP => NAD + 10-methyl-dodecanoyl-ACP (rxn05436; conditional)
  requires: Enoyl-[acyl-carrier-protein] reductase [NADH] (EC 1.3.1.9)
NADH + H+ + 12-methyl-trans-tetra-dec-2-enoyl-ACP => NAD + 12-methyl-tetra-decanoyl-ACP (rxn05437; conditional)
  requires: Enoyl-[acyl-carrier-protein] reductase [NADH] (EC 1.3.1.9)
NADH + H+ + 14-methyl-trans-hexa-dec-2-enoyl-ACP => NAD + 14-methyl-hexa-decanoyl-ACP (rxn05438; conditional)
  requires: Enoyl-[acyl-carrier-protein] reductase [NADH] (EC 1.3.1.9)
NADH + H+ + 5-methyl-trans-hex-2-enoyl-ACP => NAD + 5-methyl-hexanoyl-ACP (rxn05439; conditional)
  requires: Enoyl-[acyl-carrier-protein] reductase [NADH] (EC 1.3.1.9)
NADH + H+ + 7-methyl-trans-oct-2-enoyl-ACP => NAD + 7-methyl-octanoyl-ACP (rxn05440; conditional)
  requires: Enoyl-[acyl-carrier-protein] reductase [NADH] (EC 1.3.1.9)
NADH + H+ + 9-methyl-trans-dec-2-enoyl-ACP => NAD + 9-methyl-decanoyl-ACP (rxn05441; conditional)
  requires: Enoyl-[acyl-carrier-protein] reductase [NADH] (EC 1.3.1.9)
NADH + H+ + 11-methyl-trans-dodec-2-enoyl-ACP => NAD + 11-methyl-dodecanoyl-ACP (rxn05442; conditional)
  requires: Enoyl-[acyl-carrier-protein] reductase [NADH] (EC 1.3.1.9)
NADH + H+ + 13-methyl-trans-tetra-dec-2-enoyl-ACP => NAD + 13-methyl-tetra-decanoyl-ACP (rxn05443; conditional)
  requires: Enoyl-[acyl-carrier-protein] reductase [NADH] (EC 1.3.1.9)
NADH + H+ + 15-methyl-trans-hexa-dec-2-enoyl-ACP => NAD + 15-methyl-hexa-decanoyl-ACP (rxn05444; conditional)
  requires: Enoyl-[acyl-carrier-protein] reductase [NADH] (EC 1.3.1.9)
NADH + H+ + 4-methyl-trans-pent-2-enoyl-ACP => NAD + 4-methyl-pentanoyl-ACP (rxn05445; conditional)
  requires: Enoyl-[acyl-carrier-protein] reductase [NADH] (EC 1.3.1.9)
NADH + H+ + 6-methyl-trans-hept-2-enoyl-ACP => NAD + 6-methyl-heptanoyl-ACP (rxn05446; conditional)
  requires: Enoyl-[acyl-carrier-protein] reductase [NADH] (EC 1.3.1.9)
NADH + H+ + 8-methyl-trans-non-2-enoyl-ACP => NAD + 8-methyl-nonanoyl-ACP (rxn05447; conditional)
  requires: Enoyl-[acyl-carrier-protein] reductase [NADH] (EC 1.3.1.9)
NADH + H+ + 10-methyl-trans-undec-2-enoyl-ACP => NAD + 10-methyl-undecanoyl-ACP (rxn05448; conditional)
  requires: Enoyl-[acyl-carrier-protein] reductase [NADH] (EC 1.3.1.9)
NADH + H+ + 12-methyl-trans-tridec-2-enoyl-ACP => NAD + 12-methyl-tridecanoyl-ACP (rxn05449; conditional)
  requires: Enoyl-[acyl-carrier-protein] reductase [NADH] (EC 1.3.1.9)
NADH + H+ + 14-methyl-trans-pentadec-2-enoyl-ACP => NAD + 14-methyl-pentadecanoyl-ACP (rxn05450; conditional)
  requires: Enoyl-[acyl-carrier-protein] reductase [NADH] (EC 1.3.1.9)
NADPH + H+ + trans-Octodec-2-enoyl-ACP => NADP + Octodecanoyl-ACP (rxn05463; conditional)
  requires: Enoyl-[acyl-carrier-protein] reductase [NADPH] (EC 1.3.1.10)
NADH + H+ + trans-Octodec-2-enoyl-ACP => NAD + Octodecanoyl-ACP (rxn05464; conditional)
  requires: Enoyl-[acyl-carrier-protein] reductase [NADH] (EC 1.3.1.9)
H2O + CDP-1,2-didodecanoylglycerol => CMP + H+ + 1,2-didodecanoyl-sn-glycerol 3-phosphate (rxn08199; conditional)
  requires: CDP-diacylglycerol pyrophosphatase (EC 3.6.1.26)
H2O + 1,2-didodecanoyl-sn-glycerol 3-phosphate <=> H+ + ddca + 2-dodecanoyl-sn-glycerol 3-phosphate (rxn09123; conditional)
  requires: Phospholipase A1 precursor (EC 3.1.1.32, EC 3.1.1.4)
H2O + CDP-1,2-ditetradecanoylglycerol => CMP + H+ + 1,2-ditetradecanoyl-sn-glycerol 3-phosphate (rxn08200; conditional)
  requires: CDP-diacylglycerol pyrophosphatase (EC 3.6.1.26)
H2O + 1,2-ditetradecanoyl-sn-glycerol 3-phosphate <=> H+ + Myristic acid + 2-tetradecanoyl-sn-glycerol 3-phosphate (rxn09124; conditional)
  requires: Phospholipase A1 precursor (EC 3.1.1.32, EC 3.1.1.4)
H+ [outside] + Myristic acid [outside] <=> H+ [inside] + Myristic acid [inside] (rxn10163; conditional)
  requires: Long-chain fatty acid transport protein
H2O + CDP-1,2-ditetradec-7-enoylglycerol => CMP + H+ + 1,2-ditetradec-7-enoyl-sn-glycerol 3-phosphate (rxn08201; conditional)
  requires: CDP-diacylglycerol pyrophosphatase (EC 3.6.1.26)
H2O + 1,2-ditetradec-7-enoyl-sn-glycerol 3-phosphate => H+ + tetradecenoate + 2-tetradec-7-enoyl-sn-glycerol 3-phosphate (rxn09125; conditional)
  requires: Phospholipase A1 precursor (EC 3.1.1.32, EC 3.1.1.4)
H2O + CDP-1,2-dihexadecanoylglycerol => CMP + H+ + 1,2-dihexadecanoyl-sn-glycerol 3-phosphate (rxn08202; conditional)
  requires: CDP-diacylglycerol pyrophosphatase (EC 3.6.1.26)
H2O + 1,2-dihexadecanoyl-sn-glycerol 3-phosphate <=> H+ + Palmitate + 2-hexadecanoyl-sn-glycerol 3-phosphate (rxn09126; conditional)
  requires: Phospholipase A1 precursor (EC 3.1.1.32, EC 3.1.1.4)
H+ [outside] + Palmitate [outside] <=> H+ [inside] + Palmitate [inside] (rxn10162; conditional)
  requires: Long-chain fatty acid transport protein
H2O + CDP-1,2-dihexadec-9-enoylglycerol => CMP + H+ + 1,2-dihexadec-9-enoyl-sn-glycerol 3-phosphate (rxn08203; conditional)
  requires: CDP-diacylglycerol pyrophosphatase (EC 3.6.1.26)
H2O + 1,2-dihexadec-9-enoyl-sn-glycerol 3-phosphate <=> H+ + hexadecenoate + 2-hexadec-9-enoyl-sn-glycerol 3-phosphate (rxn09127; conditional)
  requires: Phospholipase A1 precursor (EC 3.1.1.32, EC 3.1.1.4)
H2O + CDP-1,2-dioctadecanoylglycerol => CMP + H+ + 1,2-dioctadecanoyl-sn-glycerol 3-phosphate (rxn08204; conditional)
  requires: CDP-diacylglycerol pyrophosphatase (EC 3.6.1.26)
H2O + 1,2-dioctadecanoyl-sn-glycerol 3-phosphate <=> H+ + ocdca + 2-octadecanoyl-sn-glycerol 3-phosphate (rxn09128; conditional)
  requires: Phospholipase A1 precursor (EC 3.1.1.32, EC 3.1.1.4)
H+ [outside] + ocdca [outside] <=> H+ [inside] + ocdca [inside] (rxn10161; conditional)
  requires: Long-chain fatty acid transport protein
H2O + CDP-1,2-dioctadec-11-enoylglycerol => CMP + H+ + 1,2-dioctadec-11-enoyl-sn-glycerol 3-phosphate (rxn08205; conditional)
  requires: CDP-diacylglycerol pyrophosphatase (EC 3.6.1.26)
H2O + 1,2-dioctadec-11-enoyl-sn-glycerol 3-phosphate <=> H+ + octadecenoate + 2-octadec-11-enoyl-sn-glycerol 3-phosphate (rxn09129; conditional)
  requires: Phospholipase A1 precursor (EC 3.1.1.32, EC 3.1.1.4)
Carnitinyl-CoA <=> H2O + crotonobetainyl-CoA (rxn08258; conditional)
  requires: Carnitinyl-CoA dehydratase (EC 4.2.1.-)
ATP + 1,2-Diacyl-sn-glycerol didodecanoyl <=> ADP + 1,2-didodecanoyl-sn-glycerol 3-phosphate (rxn08294; conditional)
  requires: Diacylglycerol kinase (EC 2.7.1.107)
H2O + 1,2-didodecanoyl-sn-glycerol 3-phosphate <=> 2 H+ + ddca + 1-dodecanoyl-sn-glycerol 3-phosphate (rxn09144; conditional)
  requires: Phospholipase A1 precursor (EC 3.1.1.32, EC 3.1.1.4)
ATP + 1,2-Diacyl-sn-glycerol ditetradecanoyl <=> ADP + 1,2-ditetradecanoyl-sn-glycerol 3-phosphate (rxn08295; conditional)
  requires: Diacylglycerol kinase (EC 2.7.1.107)
H2O + 1,2-ditetradecanoyl-sn-glycerol 3-phosphate <=> 2 H+ + Myristic acid + 1-tetradecanoyl-sn-glycerol 3-phosphate (rxn09145; conditional)
  requires: Phospholipase A1 precursor (EC 3.1.1.32, EC 3.1.1.4)
ATP + 1,2-Diacyl-sn-glycerol ditetradec-7-enoyl <=> ADP + 1,2-ditetradec-7-enoyl-sn-glycerol 3-phosphate (rxn08296; conditional)
  requires: Diacylglycerol kinase (EC 2.7.1.107)
H2O + 1,2-ditetradec-7-enoyl-sn-glycerol 3-phosphate => H+ + tetradecenoate + 1-tetradec-7-enoyl-sn-glycerol 3-phosphate (rxn09146; conditional)
  requires: Phospholipase A1 precursor (EC 3.1.1.32, EC 3.1.1.4)
ATP + 1,2-Diacyl-sn-glycerol dihexadecanoyl <=> ADP + 1,2-dihexadecanoyl-sn-glycerol 3-phosphate (rxn08297; conditional)
  requires: Diacylglycerol kinase (EC 2.7.1.107)
H2O + 1,2-dihexadecanoyl-sn-glycerol 3-phosphate <=> H+ + Palmitate + 1-hexadecanoyl-sn-glycerol 3-phosphate (rxn09147; conditional)
  requires: Phospholipase A1 precursor (EC 3.1.1.32, EC 3.1.1.4)
ATP + 1,2-Diacyl-sn-glycerol dihexadec-9-enoyl <=> ADP + 1,2-dihexadec-9-enoyl-sn-glycerol 3-phosphate (rxn08298; conditional)
  requires: Diacylglycerol kinase (EC 2.7.1.107)
H2O + 1,2-dihexadec-9-enoyl-sn-glycerol 3-phosphate <=> H+ + hexadecenoate + 1-hexadec-9-enoyl-sn-glycerol 3-phosphate (rxn09148; conditional)
  requires: Phospholipase A1 precursor (EC 3.1.1.32, EC 3.1.1.4)
ATP + 1,2-Diacyl-sn-glycerol dioctadecanoyl <=> ADP + 1,2-dioctadecanoyl-sn-glycerol 3-phosphate (rxn08299; conditional)
  requires: Diacylglycerol kinase (EC 2.7.1.107)
H2O + 1,2-dioctadecanoyl-sn-glycerol 3-phosphate <=> 2 H+ + ocdca + 1-octadecanoyl-sn-glycerol 3-phosphate (rxn09149; conditional)
  requires: Phospholipase A1 precursor (EC 3.1.1.32, EC 3.1.1.4)
ATP + 1,2-Diacyl-sn-glycerol dioctadec-11-enoyl <=> ADP + 1,2-dioctadec-11-enoyl-sn-glycerol 3-phosphate (rxn08300; conditional)
  requires: Diacylglycerol kinase (EC 2.7.1.107)
H2O + 1,2-dioctadec-11-enoyl-sn-glycerol 3-phosphate <=> H+ + octadecenoate + 1-octadec-11-enoyl-sn-glycerol 3-phosphate (rxn09150; conditional)
  requires: Phospholipase A1 precursor (EC 3.1.1.32, EC 3.1.1.4)
H2O + Phosphatidylglycerophosphate didodecanoyl => Phosphate + H+ + Phosphatidylglycerol didodecanoyl (rxn09101; conditional)
  requires: Phosphatidylglycerophosphatase A (EC 3.1.3.27) OR Phosphatidylglycerophosphatase B (EC 3.1.3.27)
H2O + Phosphatidylglycerol didodecanoyl <=> H+ + ddca + 2-Acyl-sn-glycero-3-phosphoglycerol dodecanoyl (rxn09137; conditional)
  requires: Phospholipase A1 precursor (EC 3.1.1.32, EC 3.1.1.4)
H2O + Phosphatidylglycerophosphate ditetradecanoyl => Phosphate + H+ + Phosphatidylglycerol ditetradecanoyl (rxn09102; conditional)
  requires: Phosphatidylglycerophosphatase A (EC 3.1.3.27) OR Phosphatidylglycerophosphatase B (EC 3.1.3.27)
H2O + Phosphatidylglycerol ditetradecanoyl <=> H+ + Myristic acid + 2-Acyl-sn-glycero-3-phosphoglycerol tetradecanoyl (rxn09138; conditional)
  requires: Phospholipase A1 precursor (EC 3.1.1.32, EC 3.1.1.4)
H2O + Phosphatidylglycerophosphate ditetradec-7-enoyl => Phosphate + H+ + Phosphatidylglycerol ditetradec-7-enoyl (rxn09103; conditional)
  requires: Phosphatidylglycerophosphatase A (EC 3.1.3.27) OR Phosphatidylglycerophosphatase B (EC 3.1.3.27)
H2O + Phosphatidylglycerol ditetradec-7-enoyl => H+ + tetradecenoate + 2-Acyl-sn-glycero-3-phosphoglycerol tetradec-7-enoyl (rxn09139; conditional)
  requires: Phospholipase A1 precursor (EC 3.1.1.32, EC 3.1.1.4)
H2O + Phosphatidylglycerophosphate dihexadecanoyl => Phosphate + H+ + Phosphatidylglycerol dihexadecanoyl (rxn09104; conditional)
  requires: Phosphatidylglycerophosphatase A (EC 3.1.3.27) OR Phosphatidylglycerophosphatase B (EC 3.1.3.27)
H2O + Phosphatidylglycerol dihexadecanoyl <=> H+ + Palmitate + 2-Acyl-sn-glycero-3-phosphoglycerol hexadecanoyl (rxn09140; conditional)
  requires: Phospholipase A1 precursor (EC 3.1.1.32, EC 3.1.1.4)
H2O + Phosphatidylglycerophosphate dihexadec-9-enoyl => Phosphate + H+ + Phosphatidylglycerol dihexadec-9-enoyl (rxn09105; conditional)
  requires: Phosphatidylglycerophosphatase A (EC 3.1.3.27) OR Phosphatidylglycerophosphatase B (EC 3.1.3.27)
H2O + Phosphatidylglycerol dihexadec-9-enoyl <=> H+ + hexadecenoate + 2-Acyl-sn-glycero-3-phosphoglycerol hexadec-9-enoyl (rxn09141; conditional)
  requires: Phospholipase A1 precursor (EC 3.1.1.32, EC 3.1.1.4)
H2O + Phosphatidylglycerophosphate dioctadecanoyl => Phosphate + H+ + Phosphatidylglycerol dioctadecanoyl (rxn09106; conditional)
  requires: Phosphatidylglycerophosphatase A (EC 3.1.3.27) OR Phosphatidylglycerophosphatase B (EC 3.1.3.27)
H2O + Phosphatidylglycerol dioctadecanoyl <=> H+ + ocdca + 2-Acyl-sn-glycero-3-phosphoglycerol octadecanoyl (rxn09142; conditional)
  requires: Phospholipase A1 precursor (EC 3.1.1.32, EC 3.1.1.4)
H2O + Phosphatidylglycerophosphate dioctadec-11-enoyl => Phosphate + H+ + Phosphatidylglycerol dioctadec-11-enoyl (rxn09107; conditional)
  requires: Phosphatidylglycerophosphatase A (EC 3.1.3.27) OR Phosphatidylglycerophosphatase B (EC 3.1.3.27)
H2O + Phosphatidylglycerol dioctadec-11-enoyl <=> H+ + octadecenoate + 2-Acyl-sn-glycero-3-phosphoglycerol octadec-11-enoyl (rxn09143; conditional)
  requires: Phospholipase A1 precursor (EC 3.1.1.32, EC 3.1.1.4)
H2O + phosphatidylethanolamine didodecanoyl <=> H+ + ddca + 2-Acyl-sn-glycero-3-phosphoethanolamine dodecanoyl (rxn09130; conditional)
  requires: Phospholipase A1 precursor (EC 3.1.1.32, EC 3.1.1.4)
H2O + phosphatidylethanolamine ditetradecanoyl <=> H+ + Myristic acid + 2-Acyl-sn-glycero-3-phosphoethanolamine tetradecanoyl (rxn09131; conditional)
  requires: Phospholipase A1 precursor (EC 3.1.1.32, EC 3.1.1.4)
H2O + phosphatidylethanolamine ditetradec-7-enoyl => H+ + tetradecenoate + 2-Acyl-sn-glycero-3-phosphoethanolamine tetradec-7-enoyl (rxn09132; conditional)
  requires: Phospholipase A1 precursor (EC 3.1.1.32, EC 3.1.1.4)
H2O + phosphatidylethanolamine dihexadecanoyl <=> H+ + Palmitate + 2-Acyl-sn-glycero-3-phosphoethanolamine (n-C16:0) (rxn09133; conditional)
  requires: Phospholipase A1 precursor (EC 3.1.1.32, EC 3.1.1.4)
H2O + phosphatidylethanolamine dihexadec-9enoyl <=> H+ + hexadecenoate + 2-Acyl-sn-glycero-3-phosphoethanolamine hexadec-9-enoyl (rxn09134; conditional)
  requires: Phospholipase A1 precursor (EC 3.1.1.32, EC 3.1.1.4)
H2O + phosphatidylethanolamine dioctadecanoyl <=> H+ + ocdca + 2-Acyl-sn-glycero-3-phosphoethanolamine (n-C18:0) (rxn09135; conditional)
  requires: Phospholipase A1 precursor (EC 3.1.1.32, EC 3.1.1.4)
H2O + phosphatidylethanolamine dioctadec-11-enoyl <=> H+ + octadecenoate + 2-Acyl-sn-glycero-3-phosphoethanolamine octadec-11-enoyl (rxn09136; conditional)
  requires: Phospholipase A1 precursor (EC 3.1.1.32, EC 3.1.1.4)
H2O + phosphatidylethanolamine didodecanoyl <=> H+ + ddca + 1-Acyl-sn-glycero-3-phosphoethanolamine dodecanoyl (rxn09151; conditional)
  requires: Phospholipase A1 precursor (EC 3.1.1.32, EC 3.1.1.4)
H2O + phosphatidylethanolamine ditetradecanoyl <=> H+ + Myristic acid + 1-Acyl-sn-glycero-3-phosphoethanolamine tetradecanoyl (rxn09152; conditional)
  requires: Phospholipase A1 precursor (EC 3.1.1.32, EC 3.1.1.4)
H2O + phosphatidylethanolamine ditetradec-7-enoyl => H+ + tetradecenoate + 1-Acyl-sn-glycero-3-phosphoethanolamine tetradec-7-enoyl (rxn09153; conditional)
  requires: Phospholipase A1 precursor (EC 3.1.1.32, EC 3.1.1.4)
H2O + phosphatidylethanolamine dihexadecanoyl <=> H+ + Palmitate + 1-Acyl-sn-glycero-3-phosphoethanolamine hexadecanoyl (rxn09154; conditional)
  requires: Phospholipase A1 precursor (EC 3.1.1.32, EC 3.1.1.4)
H2O + phosphatidylethanolamine dihexadec-9enoyl <=> H+ + hexadecenoate + 1-Acyl-sn-glycero-3-phosphoethanolamine hexadec-9-enoyl (rxn09155; conditional)
  requires: Phospholipase A1 precursor (EC 3.1.1.32, EC 3.1.1.4)
H2O + phosphatidylethanolamine dioctadecanoyl <=> 3 H+ + ocdca + L-2-Lysophosphatidylethanolamine (rxn09156; conditional)
  requires: Phospholipase A1 precursor (EC 3.1.1.32, EC 3.1.1.4)
H2O + phosphatidylethanolamine dioctadec-11-enoyl <=> H+ + L-2-Lysophosphatidylethanolamine + octadecenoate (rxn09157; conditional)
  requires: Phospholipase A1 precursor (EC 3.1.1.32, EC 3.1.1.4)
ATP + 1,2-Diisoheptadecanoyl-sn-glycerol <=> ADP + 1,2-diisoheptadecanoyl-sn-glycerol 3-phosphate (rxn10253; conditional)
  requires: Diacylglycerol kinase (EC 2.7.1.107)
ATP + 1,2-Dianteisoheptadecanoyl-sn-glycerol <=> ADP + 1,2-dianteisoheptadecanoyl-sn-glycerol 3-phosphate (rxn10254; conditional)
  requires: Diacylglycerol kinase (EC 2.7.1.107)
ATP + 1,2-Diisotetradecanoyl-sn-glycerol <=> ADP + 1,2-diisotetradecanoyl-sn-glycerol 3-phosphate (rxn10255; conditional)
  requires: Diacylglycerol kinase (EC 2.7.1.107)
ATP + 1,2-Diisopentadecanoyl-sn-glycerol <=> ADP + 1,2-diisopentadecanoyl-sn-glycerol 3-phosphate (rxn10256; conditional)
  requires: Diacylglycerol kinase (EC 2.7.1.107)
ATP + 1,2-Dianteisopentadecanoyl-sn-glycerol <=> ADP + 1,2-dianteisopentadecanoyl-sn-glycerol 3-phosphate (rxn10257; conditional)
  requires: Diacylglycerol kinase (EC 2.7.1.107)
ATP + 1,2-Diisohexadecanoyl-sn-glycerol <=> ADP + 1,2-diisohexadecanoyl-sn-glycerol 3-phosphate (rxn10258; conditional)
  requires: Diacylglycerol kinase (EC 2.7.1.107)
H2O + Diisoheptadecanoylphosphatidylglycerophosphate => Phosphate + H+ + Diisoheptadecanoylphosphatidylglycerol (rxn10265; conditional)
  requires: Phosphatidylglycerophosphatase A (EC 3.1.3.27) OR Phosphatidylglycerophosphatase B (EC 3.1.3.27)
2 Diisoheptadecanoylphosphatidylglycerol <=> Glycerol + Isoheptadecanoylcardiolipin (B. subtilis) (rxn10337; conditional)
  requires: Cardiolipin synthetase (EC 2.7.8.-)
H2O + Dianteisoheptadecanoylphosphatidylglycerophosphate => Phosphate + H+ + Dianteisoheptadecanoylphosphatidylglycerol (rxn10266; conditional)
  requires: Phosphatidylglycerophosphatase A (EC 3.1.3.27) OR Phosphatidylglycerophosphatase B (EC 3.1.3.27)
2 Dianteisoheptadecanoylphosphatidylglycerol <=> Glycerol + Anteisoheptadecanoylcardiolipin (B. subtilis) (rxn10338; conditional)
  requires: Cardiolipin synthetase (EC 2.7.8.-)
H2O + Diisotetradecanoylphosphatidylglycerophosphate => Phosphate + H+ + Diisotetradecanoylphosphatidylglycerol (rxn10267; conditional)
  requires: Phosphatidylglycerophosphatase A (EC 3.1.3.27) OR Phosphatidylglycerophosphatase B (EC 3.1.3.27)
2 Diisotetradecanoylphosphatidylglycerol <=> Glycerol + Isotetradecanoylcardiolipin (B. subtilis) (rxn10339; conditional)
  requires: Cardiolipin synthetase (EC 2.7.8.-)
H2O + Diisopentadecanoylphosphatidylglycerophosphate => Phosphate + H+ + Diisopentadecanoylphosphatidylglycerol (rxn10268; conditional)
  requires: Phosphatidylglycerophosphatase A (EC 3.1.3.27) OR Phosphatidylglycerophosphatase B (EC 3.1.3.27)
2 Diisopentadecanoylphosphatidylglycerol <=> Glycerol + Isopentadecanoylcardiolipin (B. subtilis) (rxn10340; conditional)
  requires: Cardiolipin synthetase (EC 2.7.8.-)
H2O + Dianteisopentadecanoylphosphatidylglycerophosphate => Phosphate + H+ + Dianteisopentadecanoylphosphatidylglycerol (rxn10269; conditional)
  requires: Phosphatidylglycerophosphatase A (EC 3.1.3.27) OR Phosphatidylglycerophosphatase B (EC 3.1.3.27)
2 Dianteisopentadecanoylphosphatidylglycerol <=> Glycerol + Anteisopentadecanoylcardiolipin (B. subtilis) (rxn10341; conditional)
  requires: Cardiolipin synthetase (EC 2.7.8.-)
H2O + Diisohexadecanoylphosphatidylglycerophosphate => Phosphate + H+ + Diisohexadecanoylphosphatidylglycerol (rxn10270; conditional)
  requires: Phosphatidylglycerophosphatase A (EC 3.1.3.27) OR Phosphatidylglycerophosphatase B (EC 3.1.3.27)
2 Diisohexadecanoylphosphatidylglycerol <=> Glycerol + Isohexadecanoylcardiolipin (B. subtilis) (rxn10342; conditional)
  requires: Cardiolipin synthetase (EC 2.7.8.-)
Isopentenyldiphosphate + all-trans-Heptaprenyl diphosphate => PPi + Farnesylfarnesylgeraniol (rxn12008; conditional)
  requires: Octaprenyl diphosphate synthase (EC 2.5.1.90) OR Solanesyl diphosphate synthase (EC 2.5.1.11)
Isopentenyldiphosphate + Farnesylfarnesylgeraniol => PPi + Solanesyl diphosphate (rxn05028; conditional)
  requires: Solanesyl diphosphate synthase (EC 2.5.1.11)
H+ [outside] + Acetoacetate [outside] <=> H+ [inside] + Acetoacetate [inside] (rxn05484; conditional)
  requires: Short chain fatty acids transporter
H+ [outside] + Butyrate [outside] <=> H+ [inside] + Butyrate [inside] (rxn05683; conditional)
  requires: Short chain fatty acids transporter
H2O + Phosphatidylglycerol didodecanoyl <=> H+ + ddca + 1-Acyl-sn-glycero-3-phosphoglycerol dodecanoyl (rxn09158; conditional)
  requires: Phospholipase A1 precursor (EC 3.1.1.32, EC 3.1.1.4)
H2O + Phosphatidylglycerol ditetradecanoyl <=> H+ + Myristic acid + 1-Acyl-sn-glycero-3-phosphoglycerol tetradecanoyl (rxn09159; conditional)
  requires: Phospholipase A1 precursor (EC 3.1.1.32, EC 3.1.1.4)
H2O + Phosphatidylglycerol ditetradec-7-enoyl => H+ + tetradecenoate + 1-Acyl-sn-glycero-3-phosphoglycerol tetradec-7-enoyl (rxn09160; conditional)
  requires: Phospholipase A1 precursor (EC 3.1.1.32, EC 3.1.1.4)
H2O + Phosphatidylglycerol dihexadecanoyl <=> H+ + Palmitate + 1-Acyl-sn-glycero-3-phosphoglycerol hexadecanoyl (rxn09161; conditional)
  requires: Phospholipase A1 precursor (EC 3.1.1.32, EC 3.1.1.4)
H2O + Phosphatidylglycerol dihexadec-9-enoyl <=> H+ + hexadecenoate + 1-Acyl-sn-glycero-3-phosphoglycerol hexadec-9-enoyl (rxn09162; conditional)
  requires: Phospholipase A1 precursor (EC 3.1.1.32, EC 3.1.1.4)
H2O + Phosphatidylglycerol dioctadecanoyl <=> H+ + ocdca + 1-Acyl-sn-glycero-3-phosphoglycerol octadecanoyl (rxn09163; conditional)
  requires: Phospholipase A1 precursor (EC 3.1.1.32, EC 3.1.1.4)
H2O + Phosphatidylglycerol dioctadec-11-enoyl <=> H+ + octadecenoate + 1-Acyl-sn-glycero-3-phosphoglycerol octadec-11-enoyl (rxn09164; conditional)
  requires: Phospholipase A1 precursor (EC 3.1.1.32, EC 3.1.1.4)
2 Phosphatidylglycerol dihexadecanoyl <=> Glycerol + Palmitoylcardiolipin (B. subtilis) (rxn10334; conditional)
  requires: Cardiolipin synthetase (EC 2.7.8.-)
2 Phosphatidylglycerol ditetradecanoyl <=> Glycerol + Myristoylcardiolipin (B. subtilis) (rxn10335; conditional)
  requires: Cardiolipin synthetase (EC 2.7.8.-)
2 Phosphatidylglycerol dioctadecanoyl <=> Glycerol + Stearoylcardiolipin (B. subtilis) (rxn10336; conditional)
  requires: Cardiolipin synthetase (EC 2.7.8.-)
(R)-3-Hydroxybutanoate [outside] <=> (R)-3-Hydroxybutanoate [inside] (rxn12405; conditional)
  requires: D-beta-hydroxybutyrate permease